Reaction: acetyl-CoA + D-alanine = CoA + (2R)-2-amino-4-oxopentanoate
Mass and charge balanced.
Compounds:
- acetyl-CoA (MNXM1104266; chebi:57288), C23H34N7O17P3S, charge -4, SMILES CC(=O)SCCNC(=O)CCNC(=O)[C@H](O)C(C)(C)COP(=O)([O-])OP(=O)([O-])OC[C@H]1O[C@@H](N2C=NC3=C2N=CN=C3N)[C@H](O)[C@@H]1OP(=O)([O-])[O-]
- D-alanine (MNXM1105731; chebi:57416), C3H7NO2, charge 0, SMILES C[C@@H]([NH3+])C(=O)[O-]
- CoA (MNXM727276; chebi:57287), C21H32N7O16P3S, charge -4, SMILES CC(C)(COP(=O)([O-])OP(=O)([O-])OC[C@H]1O[C@@H](N2C=NC3=C2N=CN=C3N)[C@H](O)[C@@H]1OP(=O)([O-])[O-])[C@@H](O)C(=O)NCCC(=O)NCCS
- (2R)-2-amino-4-oxopentanoate (MNXM730385; chebi:134102), C5H9NO3, charge 0, SMILES CC(=O)C[C@@H]([NH3+])C(=O)[O-]

The same reaction in each source database:
- KEGG: D-Alanine + Acetyl-CoA <=> 2-Amino-4-oxopentanoic acid + CoA
- MetaCyc: acetyl-CoA + D-alanine <= coenzyme A + (2R)-2-amino-4-oxopentanoate
- Rhea: D-alanine + acetyl-CoA = (2R)-2-amino-4-oxopentanoate + CoA
- ModelSEED: Acetyl-CoA + D-Alanine = CoA + 2-Amino-4-oxopentanoate
- ModelSEED: CoA + 2-amino-4-ketopentanoate = Acetyl-CoA + D-Alanine

Names: 2-amino-4-ketopentanoate thiolase; acetyl-CoA:D-alanine C-acyltransferase; R00399; AKPTHIOL-RXN.c; 2-amino-4-oxopentanoate thiolase
EC numbers: 2.3.1.-; 2.3.1.263 (2-amino-4-oxopentanoate thiolase)
Source identifiers: KEGG R00399, MetaCyc AKPTHIOL-RXN, Rhea 51436, ModelSEED rxn14242, ModelSEED rxn19080
MetaNetX MNXR106515
